Curated chemical-gene interactions, Comparative Toxicogenomics Database (part 8 of 8)
Organism: Rattus norvegicus

- [bisphenol A co-treated with the compound co-treated with bisphenol S] results in increased expression of VDAC1 mRNA (PMID 36041667)
- [bisphenol A co-treated with the compound co-treated with bisphenol S] results in decreased expression of VEGFB mRNA (PMID 36041667)
- [bisphenol A co-treated with the compound co-treated with bisphenol S] results in decreased expression of VGF mRNA (PMID 36041667)
- [bisphenol A co-treated with the compound co-treated with bisphenol S] results in increased expression of VIPR2 mRNA (PMID 36041667)
- [bisphenol A co-treated with the compound co-treated with bisphenol S] results in decreased expression of VKORC1 mRNA (PMID 36041667)
- [bisphenol A co-treated with the compound co-treated with bisphenol S] results in decreased expression of VPS18 mRNA (PMID 36041667)
- [bisphenol A co-treated with the compound co-treated with bisphenol S] results in decreased expression of VPS26A mRNA (PMID 36041667)
- [bisphenol A co-treated with the compound co-treated with bisphenol S] results in decreased expression of VPS37B mRNA (PMID 36041667)
- [bisphenol A co-treated with the compound co-treated with bisphenol S] results in decreased expression of VPS37D mRNA (PMID 36041667)
- [bisphenol A co-treated with the compound co-treated with bisphenol S] results in increased expression of VPS39 mRNA (PMID 36041667)
- [bisphenol A co-treated with the compound co-treated with bisphenol S] results in decreased expression of VPS72 mRNA (PMID 36041667)
- [bisphenol A co-treated with the compound co-treated with bisphenol S] results in increased expression of VTA1 mRNA (PMID 36041667)
- [bisphenol A co-treated with the compound co-treated with bisphenol S] results in increased expression of VTI1A mRNA (PMID 36041667)
- [bisphenol A co-treated with the compound co-treated with bisphenol S] results in decreased expression of VTI1B mRNA (PMID 36041667)
- [bisphenol A co-treated with the compound co-treated with bisphenol S] results in increased expression of VWA5B2 mRNA (PMID 36041667)
- [bisphenol A co-treated with the compound co-treated with bisphenol S] results in increased expression of VWC2 mRNA (PMID 36041667)
- [bisphenol A co-treated with the compound co-treated with bisphenol S] results in increased expression of WARS1 mRNA (PMID 36041667)
- [bisphenol A co-treated with the compound co-treated with bisphenol S] results in decreased expression of WASF2 mRNA (PMID 36041667)
- [bisphenol A co-treated with the compound co-treated with bisphenol S] results in increased expression of WASHC5 mRNA (PMID 36041667)
- [bisphenol A co-treated with the compound co-treated with bisphenol S] results in decreased expression of WBP11 mRNA (PMID 36041667)
- [bisphenol A co-treated with the compound co-treated with bisphenol S] results in increased expression of WDFY2 mRNA (PMID 36041667)
- [bisphenol A co-treated with the compound co-treated with bisphenol S] results in increased expression of WDR24 mRNA (PMID 36041667)
- [bisphenol A co-treated with the compound co-treated with bisphenol S] results in decreased expression of WDR3 mRNA (PMID 36041667)
- [bisphenol A co-treated with the compound co-treated with bisphenol S] results in increased expression of WDR83 mRNA (PMID 36041667)
- [bisphenol A co-treated with the compound co-treated with bisphenol S] results in increased expression of WHRN mRNA (PMID 36041667)
- [bisphenol A co-treated with the compound co-treated with bisphenol S] results in decreased expression of WNT4 mRNA (PMID 36041667)
- [bisphenol A co-treated with the compound co-treated with bisphenol S] results in decreased expression of WNT7B mRNA (PMID 36041667)
- [the compound results in increased activity of XDH protein] which results in increased abundance of Uric Acid (PMID 37601897)
- [bisphenol A co-treated with the compound co-treated with bisphenol S] results in decreased expression of XPNPEP3 mRNA (PMID 36041667)
- [bisphenol A co-treated with the compound co-treated with bisphenol S] results in increased expression of XRCC1 mRNA (PMID 36041667)
- [bisphenol A co-treated with the compound co-treated with bisphenol S] results in decreased expression of YBEY mRNA (PMID 36041667)
- [bisphenol A co-treated with the compound co-treated with bisphenol S] results in increased expression of YEATS4 mRNA (PMID 36041667)
- [bisphenol A co-treated with the compound co-treated with bisphenol S] results in increased expression of YIF1A mRNA (PMID 36041667)
- [bisphenol A co-treated with the compound co-treated with bisphenol S] results in decreased expression of YME1L1 mRNA (PMID 36041667)
- [bisphenol A co-treated with the compound co-treated with bisphenol S] results in increased expression of YWHAG mRNA (PMID 36041667)
- [bisphenol A co-treated with the compound co-treated with bisphenol S] results in decreased expression of YWHAH mRNA (PMID 36041667)
- [bisphenol A co-treated with the compound co-treated with bisphenol S] results in increased expression of ZBED4 mRNA (PMID 36041667)
- [bisphenol A co-treated with the compound co-treated with bisphenol S] results in increased expression of ZBED5 mRNA (PMID 36041667)
- [bisphenol A co-treated with the compound co-treated with bisphenol S] results in decreased expression of ZCCHC17 mRNA (PMID 36041667)
- [bisphenol A co-treated with the compound co-treated with bisphenol S] results in increased expression of ZCCHC8 mRNA (PMID 36041667)
- [bisphenol A co-treated with the compound co-treated with bisphenol S] results in decreased expression of ZDHHC21 mRNA (PMID 36041667)
- [bisphenol A co-treated with the compound co-treated with bisphenol S] results in decreased expression of ZEB2 mRNA (PMID 36041667)
- [bisphenol A co-treated with the compound co-treated with bisphenol S] results in decreased expression of ZFP160 mRNA (PMID 36041667)
- [bisphenol A co-treated with the compound co-treated with bisphenol S] results in decreased expression of ZFP354A mRNA (PMID 36041667)
- [bisphenol A co-treated with the compound co-treated with bisphenol S] results in decreased expression of ZFP382 mRNA (PMID 36041667)
- [bisphenol A co-treated with the compound co-treated with bisphenol S] results in decreased expression of ZFP385A mRNA (PMID 36041667)
- [bisphenol A co-treated with the compound co-treated with bisphenol S] results in decreased expression of ZFP39 mRNA (PMID 36041667)
- [bisphenol A co-treated with the compound co-treated with bisphenol S] results in decreased expression of ZFP428 mRNA (PMID 36041667)
- [bisphenol A co-treated with the compound co-treated with bisphenol S] results in decreased expression of ZFP446 mRNA (PMID 36041667)
- [bisphenol A co-treated with the compound co-treated with bisphenol S] results in decreased expression of ZFP526 mRNA (PMID 36041667)
- [bisphenol A co-treated with the compound co-treated with bisphenol S] results in decreased expression of ZFP575 mRNA (PMID 36041667)
- [bisphenol A co-treated with the compound co-treated with bisphenol S] results in increased expression of ZFP61 mRNA (PMID 36041667)
- [bisphenol A co-treated with the compound co-treated with bisphenol S] results in decreased expression of ZFP668 mRNA (PMID 36041667)
- [bisphenol A co-treated with the compound co-treated with bisphenol S] results in decreased expression of ZFP7 mRNA (PMID 36041667)
- [bisphenol A co-treated with the compound co-treated with bisphenol S] results in decreased expression of ZFP777 mRNA (PMID 36041667)
- [bisphenol A co-treated with the compound co-treated with bisphenol S] results in decreased expression of ZFP791 mRNA (PMID 36041667)
- [bisphenol A co-treated with the compound co-treated with bisphenol S] results in decreased expression of ZFP9 mRNA (PMID 36041667)
- [bisphenol A co-treated with the compound co-treated with bisphenol S] results in decreased expression of ZFP956 mRNA (PMID 36041667)
- [bisphenol A co-treated with the compound co-treated with bisphenol S] results in decreased expression of ZFTRAF1 mRNA (PMID 36041667)
- [bisphenol A co-treated with the compound co-treated with bisphenol S] results in decreased expression of ZG16B mRNA (PMID 36041667)
- [bisphenol A co-treated with the compound co-treated with bisphenol S] results in increased expression of ZIC5 mRNA (PMID 36041667)
- [bisphenol A co-treated with the compound co-treated with bisphenol S] results in decreased expression of ZMYM3 mRNA (PMID 36041667)
- [bisphenol A co-treated with the compound co-treated with bisphenol S] results in increased expression of ZMYND10 mRNA (PMID 36041667)
- [bisphenol A co-treated with the compound co-treated with bisphenol S] results in decreased expression of ZNHIT1 mRNA (PMID 36041667)
- [bisphenol A co-treated with the compound co-treated with bisphenol S] results in increased expression of ZNHIT2 mRNA (PMID 36041667)
- [bisphenol A co-treated with the compound co-treated with bisphenol S] results in decreased expression of ZSCAN26 mRNA (PMID 36041667)
- [bisphenol A co-treated with the compound co-treated with bisphenol S] results in decreased expression of ZSWIM8 mRNA (PMID 36041667)
- [bisphenol A co-treated with the compound co-treated with bisphenol S] results in decreased expression of ZWINT mRNA (PMID 36041667)

Effects on cell and tissue processes:
- [the compound co-treated with bisphenol S co-treated with bisphenol B co-treated with NG-Nitroarginine Methyl Ester] results in increased adenosine deaminase activity, in Corpus Striatum (PMID 39577800)
- [[the compound co-treated with bisphenol S co-treated with bisphenol B co-treated with NG-Nitroarginine Methyl Ester] results in increased adenosine deaminase activity] which results in increased activity of ADA protein, in Corpus Striatum (PMID 39577800)
- [the compound co-treated with bisphenol S co-treated with bisphenol B] promotes the reaction [NG-Nitroarginine Methyl Ester results in increased adenosine deaminase activity], in Corpus Striatum (PMID 39577800)
- [the compound co-treated with bisphenol S co-treated with bisphenol B] promotes the reaction [[NG-Nitroarginine Methyl Ester results in increased adenosine deaminase activity] which results in increased activity of ADA protein], in Corpus Striatum (PMID 39577800)
- [the compound co-treated with bisphenol S co-treated with bisphenol B] results in increased adenosine deaminase activity, in Corpus Striatum (PMID 39577800)
- [[the compound co-treated with bisphenol S co-treated with bisphenol B] results in increased adenosine deaminase activity] which results in increased activity of ADA protein, in Corpus Striatum (PMID 39577800)
- thymoquinone inhibits the reaction [[[the compound co-treated with bisphenol S co-treated with bisphenol B co-treated with NG-Nitroarginine Methyl Ester] results in increased adenosine deaminase activity] which results in increased activity of ADA protein], in Corpus Striatum (PMID 39577800)
- thymoquinone inhibits the reaction [[the compound co-treated with bisphenol S co-treated with bisphenol B] promotes the reaction [[NG-Nitroarginine Methyl Ester results in increased adenosine deaminase activity] which results in increased activity of ADA protein]], in Corpus Striatum (PMID 39577800)
- thymoquinone inhibits the reaction [[[the compound co-treated with bisphenol S co-treated with bisphenol B] results in increased adenosine deaminase activity] which results in increased activity of ADA protein], in Corpus Striatum (PMID 39577800)
- the compound results in increased antral ovarian follicle growth, in Ovary (PMID 31424294)
- [bisphenol B co-treated with the compound co-treated with bisphenol S co-treated with NG-Nitroarginine Methyl Ester] results in increased apoptotic process, in Corpus Striatum (PMID 39577800)
- [[bisphenol B co-treated with the compound co-treated with bisphenol S co-treated with NG-Nitroarginine Methyl Ester] results in increased apoptotic process] which results in increased expression of TP53 protein, in Corpus Striatum (PMID 39577800)
- [bisphenol B co-treated with the compound co-treated with bisphenol S] results in increased apoptotic process, in Corpus Striatum (PMID 39577800)
- [[bisphenol B co-treated with the compound co-treated with bisphenol S] results in increased apoptotic process] which results in increased expression of TP53 protein, in Corpus Striatum (PMID 39577800)
- the compound results in increased apoptotic process, in Testis (PMID 37601897)
- thymoquinone inhibits the reaction [[[bisphenol B co-treated with the compound co-treated with bisphenol S co-treated with NG-Nitroarginine Methyl Ester] results in increased apoptotic process] which results in increased expression of TP53 protein], in Corpus Striatum (PMID 39577800)
- thymoquinone inhibits the reaction [[[bisphenol B co-treated with the compound co-treated with bisphenol S] results in increased apoptotic process] which results in increased expression of TP53 protein], in Corpus Striatum (PMID 39577800)
- [bisphenol B co-treated with the compound co-treated with bisphenol S] promotes the reaction [NG-Nitroarginine Methyl Ester results in increased astrocyte activation], in Corpus Striatum (PMID 39577800)
- [[bisphenol B co-treated with the compound co-treated with bisphenol S] promotes the reaction [NG-Nitroarginine Methyl Ester results in increased astrocyte activation]] which results in increased expression of GFAP protein, in Corpus Striatum (PMID 39577800)
- [bisphenol B co-treated with the compound co-treated with bisphenol S] results in increased astrocyte activation, in Corpus Striatum (PMID 39577800)
- [[bisphenol B co-treated with the compound co-treated with bisphenol S] results in increased astrocyte activation] which results in increased expression of GFAP protein, in Corpus Striatum (PMID 39577800)
- thymoquinone inhibits the reaction [[[bisphenol B co-treated with the compound co-treated with bisphenol S] promotes the reaction [NG-Nitroarginine Methyl Ester results in increased astrocyte activation]] which results in increased expression of GFAP protein], in Corpus Striatum (PMID 39577800)
- thymoquinone inhibits the reaction [[[bisphenol B co-treated with the compound co-treated with bisphenol S] results in increased astrocyte activation] which results in increased expression of GFAP protein], in Corpus Striatum (PMID 39577800)
- the compound results in increased cardiac muscle hypertrophy, in Fetus, Myocytes, Cardiac, Cell Line (PMID 37611474)
- [bisphenol B co-treated with the compound co-treated with bisphenol S co-treated with NG-Nitroarginine Methyl Ester] results in decreased cell population proliferation, in Corpus Striatum (PMID 39577800)
- [[bisphenol B co-treated with the compound co-treated with bisphenol S co-treated with NG-Nitroarginine Methyl Ester] results in decreased cell population proliferation] which results in decreased expression of MKI67 protein, in Corpus Striatum (PMID 39577800)
- [bisphenol B co-treated with the compound co-treated with bisphenol S] results in decreased cell population proliferation, in Corpus Striatum (PMID 39577800)
- [[bisphenol B co-treated with the compound co-treated with bisphenol S] results in decreased cell population proliferation] which results in decreased expression of MKI67 protein, in Corpus Striatum (PMID 39577800)
- thymoquinone inhibits the reaction [[[bisphenol B co-treated with the compound co-treated with bisphenol S co-treated with NG-Nitroarginine Methyl Ester] results in decreased cell population proliferation] which results in decreased expression of MKI67 protein], in Corpus Striatum (PMID 39577800)
- thymoquinone inhibits the reaction [[[bisphenol B co-treated with the compound co-treated with bisphenol S] results in decreased cell population proliferation] which results in decreased expression of MKI67 protein], in Corpus Striatum (PMID 39577800)
- the compound affects cholesterol metabolic process, in Testis (PMID 37601897)
- [the compound affects cholesterol metabolic process] which results in increased abundance of Cholesterol, in Testis (PMID 37601897)
- [the compound co-treated with bisphenol S co-treated with bisphenol B] promotes the reaction [NG-Nitroarginine Methyl Ester results in increased cyclic-nucleotide phosphodiesterase activity], in Corpus Striatum (PMID 39577800)
- [the compound co-treated with bisphenol S co-treated with bisphenol B] results in increased cyclic-nucleotide phosphodiesterase activity, in Corpus Striatum (PMID 39577800)
- NG-Nitroarginine Methyl Ester promotes the reaction [[the compound co-treated with bisphenol S co-treated with bisphenol B] results in increased cyclic-nucleotide phosphodiesterase activity], in Corpus Striatum (PMID 39577800)
- thymoquinone inhibits the reaction [[the compound co-treated with bisphenol S co-treated with bisphenol B] promotes the reaction [NG-Nitroarginine Methyl Ester results in increased cyclic-nucleotide phosphodiesterase activity]], in Corpus Striatum (PMID 39577800)
- thymoquinone inhibits the reaction [[the compound co-treated with bisphenol S co-treated with bisphenol B] results in increased cyclic-nucleotide phosphodiesterase activity], in Corpus Striatum (PMID 39577800)
- thymoquinone inhibits the reaction [NG-Nitroarginine Methyl Ester promotes the reaction [[the compound co-treated with bisphenol S co-treated with bisphenol B] results in increased cyclic-nucleotide phosphodiesterase activity]], in Corpus Striatum (PMID 39577800)
- the compound results in increased detection of oxidative stress, in Testis (PMID 37601897)
- [the compound results in increased detection of oxidative stress] which results in decreased abundance of Glutathione, in Testis (PMID 37601897)
- [the compound results in increased detection of oxidative stress] which results in increased abundance of Malondialdehyde, in Testis (PMID 37601897)
- the compound results in increased DNA catabolic process, endonucleolytic, in Testis (PMID 37601897)
- [the compound results in increased DNA catabolic process, endonucleolytic] which results in increased abundance of 8-Hydroxy-2'-Deoxyguanosine, in Testis (PMID 37601897)
- the compound results in decreased glutathione peroxidase activity, in Testis (PMID 37601897)
- the compound results in decreased glutathione transferase activity, in Testis (PMID 37601897)
- the compound results in increased inflammatory response, in Testis (PMID 37601897)
- [the compound results in increased inflammatory response] which results in increased abundance of Nitric Oxide, in Testis (PMID 37601897)
- the compound results in increased lactate dehydrogenase activity, in Testis (PMID 37601897)
- [the compound affects spermatogenesis] which results in decreased Leydig cell proliferation, in Testis (PMID 37601897)
- the compound results in increased lipid catabolic process, in Ovary (PMID 31424294)
- [the compound results in increased lipid catabolic process] which results in increased abundance of Thiobarbituric Acid Reactive Substances, in Ovary (PMID 31424294)
- [the compound co-treated with bisphenol S co-treated with bisphenol B] promotes the reaction [[NG-Nitroarginine Methyl Ester results in increased lipid oxidation] which results in increased abundance of Malondialdehyde], in Corpus Striatum (PMID 39577800)
- [the compound co-treated with bisphenol S co-treated with bisphenol B] results in increased lipid oxidation, in Corpus Striatum (PMID 39577800)
- [[the compound co-treated with bisphenol S co-treated with bisphenol B] results in increased lipid oxidation] which results in increased abundance of Malondialdehyde, in Corpus Striatum (PMID 39577800)
- NG-Nitroarginine Methyl Ester promotes the reaction [[the compound co-treated with bisphenol S co-treated with bisphenol B] results in increased lipid oxidation], in Corpus Striatum (PMID 39577800)
- NG-Nitroarginine Methyl Ester promotes the reaction [[[the compound co-treated with bisphenol S co-treated with bisphenol B] results in increased lipid oxidation] which results in increased abundance of Malondialdehyde], in Corpus Striatum (PMID 39577800)
- thymoquinone inhibits the reaction [[the compound co-treated with bisphenol S co-treated with bisphenol B] promotes the reaction [[NG-Nitroarginine Methyl Ester results in increased lipid oxidation] which results in increased abundance of Malondialdehyde]], in Corpus Striatum (PMID 39577800)
- thymoquinone inhibits the reaction [[[the compound co-treated with bisphenol S co-treated with bisphenol B] results in increased lipid oxidation] which results in increased abundance of Malondialdehyde], in Corpus Striatum (PMID 39577800)
- thymoquinone inhibits the reaction [NG-Nitroarginine Methyl Ester promotes the reaction [[[the compound co-treated with bisphenol S co-treated with bisphenol B] results in increased lipid oxidation] which results in increased abundance of Malondialdehyde]], in Corpus Striatum (PMID 39577800)
- the compound results in increased lipoprotein biosynthetic process, in Blood, Serum (PMID 37837293)
- the compound results in increased micturition, in Urine (PMID 33755180)
- [the compound co-treated with bisphenol S co-treated with bisphenol B co-treated with NG-Nitroarginine Methyl Ester] results in increased monoamine oxidase activity, in Corpus Striatum (PMID 39577800)
- [[the compound co-treated with bisphenol S co-treated with bisphenol B co-treated with NG-Nitroarginine Methyl Ester] results in increased monoamine oxidase activity] which results in increased activity of MAOA protein, in Corpus Striatum (PMID 39577800)
- [the compound co-treated with bisphenol S co-treated with bisphenol B] results in increased monoamine oxidase activity, in Corpus Striatum (PMID 39577800)
- [[the compound co-treated with bisphenol S co-treated with bisphenol B] results in increased monoamine oxidase activity] which results in increased activity of MAOA protein, in Corpus Striatum (PMID 39577800)
- thymoquinone inhibits the reaction [[[the compound co-treated with bisphenol S co-treated with bisphenol B co-treated with NG-Nitroarginine Methyl Ester] results in increased monoamine oxidase activity] which results in increased activity of MAOA protein], in Corpus Striatum (PMID 39577800)
- thymoquinone inhibits the reaction [[[the compound co-treated with bisphenol S co-treated with bisphenol B] results in increased monoamine oxidase activity] which results in increased activity of MAOA protein], in Corpus Striatum (PMID 39577800)
- the compound results in increased multicellular organism growth, in Body Regions (PMID 33755180)
- UGT1A9 affects the reaction [the compound results in increased multicellular organism growth], in Body Regions (PMID 33755180)
- the compound results in increased negative regulation of cell maturation, in Leydig Cells (PMID 35803362)
- the compound results in increased negative regulation of cell size, in Leydig Cells (PMID 35803362)
- the compound results in increased negative regulation of estradiol secretion, in Blood, Serum (PMID 37837293)
- the compound results in increased negative regulation of testosterone biosynthetic process, in Leydig Cells (PMID 35803362)
- 4-(6-bromo-1,3-benzodioxol-5-yl)-3a,4,5,9b-3H-cyclopenta(c)quinoline inhibits the reaction [the compound results in increased negative regulation of testosterone secretion], in Leydig Cells (PMID 35803362)
- the compound results in increased negative regulation of testosterone secretion, in Serum (PMID 35803362)
- trestolone inhibits the reaction [the compound results in increased negative regulation of testosterone secretion], in Leydig Cells (PMID 35803362)
- [bisphenol B co-treated with the compound co-treated with bisphenol S co-treated with NG-Nitroarginine Methyl Ester] results in decreased neuron differentiation, in Corpus Striatum (PMID 39577800)
- [[bisphenol B co-treated with the compound co-treated with bisphenol S co-treated with NG-Nitroarginine Methyl Ester] results in decreased neuron differentiation] which results in decreased expression of RBFOX3 protein, in Corpus Striatum (PMID 39577800)
- [bisphenol B co-treated with the compound co-treated with bisphenol S] results in decreased neuron differentiation, in Corpus Striatum (PMID 39577800)
- [[bisphenol B co-treated with the compound co-treated with bisphenol S] results in decreased neuron differentiation] which results in decreased expression of RBFOX3 protein, in Corpus Striatum (PMID 39577800)
- thymoquinone inhibits the reaction [[[bisphenol B co-treated with the compound co-treated with bisphenol S co-treated with NG-Nitroarginine Methyl Ester] results in decreased neuron differentiation] which results in decreased expression of RBFOX3 protein], in Corpus Striatum (PMID 39577800)
- thymoquinone inhibits the reaction [[[bisphenol B co-treated with the compound co-treated with bisphenol S] results in decreased neuron differentiation] which results in decreased expression of RBFOX3 protein], in Corpus Striatum (PMID 39577800)
- [the compound co-treated with bisphenol S co-treated with bisphenol B] affects nitric oxide metabolic process, in Corpus Striatum (PMID 39577800)
- [[the compound co-treated with bisphenol S co-treated with bisphenol B] affects nitric oxide metabolic process] which results in decreased abundance of Nitric Oxide, in Corpus Striatum (PMID 39577800)
- [the compound co-treated with bisphenol S co-treated with bisphenol B co-treated with NG-Nitroarginine Methyl Ester] affects nitric oxide metabolic process, in Corpus Striatum (PMID 39577800)
- [[the compound co-treated with bisphenol S co-treated with bisphenol B co-treated with NG-Nitroarginine Methyl Ester] affects nitric oxide metabolic process] which results in decreased abundance of Nitric Oxide, in Corpus Striatum (PMID 39577800)
- thymoquinone inhibits the reaction [[[the compound co-treated with bisphenol S co-treated with bisphenol B] affects nitric oxide metabolic process] which results in decreased abundance of Nitric Oxide], in Corpus Striatum (PMID 39577800)
- thymoquinone inhibits the reaction [[[the compound co-treated with bisphenol S co-treated with bisphenol B co-treated with NG-Nitroarginine Methyl Ester] affects nitric oxide metabolic process] which results in decreased abundance of Nitric Oxide], in Corpus Striatum (PMID 39577800)
- the compound results in decreased ovarian follicle development, in Ovary, Corpus Luteum (PMID 31424294)
- the compound results in increased positive regulation of adipose tissue development, in Abdomen, Abdominal Fat (PMID 33755180)
- UGT1A9 affects the reaction [the compound results in increased positive regulation of adipose tissue development], in Abdomen, Abdominal Fat (PMID 33755180)
- the compound results in increased positive regulation of testosterone secretion, in Blood, Serum (PMID 37837293)
- the compound results in decreased progesterone biosynthetic process, in Plasma (PMID 31424294)
- [bisphenol B co-treated with the compound co-treated with bisphenol S] affects psychomotor behavior (PMID 39577800)
- [bisphenol B co-treated with the compound co-treated with bisphenol S co-treated with NG-Nitroarginine Methyl Ester] affects psychomotor behavior (PMID 39577800)
- thymoquinone affects the reaction [[bisphenol B co-treated with the compound co-treated with bisphenol S] affects psychomotor behavior] (PMID 39577800)
- thymoquinone affects the reaction [[bisphenol B co-treated with the compound co-treated with bisphenol S co-treated with NG-Nitroarginine Methyl Ester] affects psychomotor behavior] (PMID 39577800)
- the compound results in increased regulation of glomerular filtration, in Urine (PMID 33755180)
- [the compound affects spermatogenesis] which results in decreased Sertoli cell proliferation, in Testis (PMID 37601897)
- the compound affects spermatogenesis, in Testis (PMID 37601897)
- the compound results in decreased spermatogenesis, in Epididymis (PMID 35803362)
- the compound results in decreased superoxide dismutase activity, in Ovary (PMID 31424294)
- the compound results in decreased superoxide dismutase activity, in Testis (PMID 37601897)
- the compound affects testosterone biosynthetic process, in Plasma (PMID 37601897)
- [the compound affects testosterone biosynthetic process] which results in decreased abundance of Testosterone, in Plasma (PMID 37601897)
- the compound results in increased testosterone biosynthetic process, in Plasma (PMID 31424294)

Compound: bisphenol F (MeSH C000611646)
